Regulon: Irr regulon
Species: Sinorhizobium meliloti 1021
Database: RegPrecise 3
Biological process: Iron homeostasis
Effector: Heme
Regulator family: FUR
Regulator locus tag: SMc00329
Regulog: Irr - Rhizobiales
Regulator type: Transcription factor
Regulation mode: repressor
Size: 20 genes in 10 operons
Method: comparative genomics reconstruction; positions are relative to the first gene's start codon

Regulated operons:
Operon iprA
  Site: AACTTCAAGCCGTTCTAAACT at -118 (score 4.9)
  iprA (SMc00402): Iron-regulated protein A precursor
Operon bfd-bfr
  Site: AGTTTAGAATCGCTCTAATGC at -119 (score 5.3)
  bfd (SMc03787): [2Fe-2S]-binding protein, bacterioferritin
  bfr (SMc03786): Bacterioferritin
Operon fssA
  Site: ATTTTGGAACAATTCTAAAAA at -60 (score 6)
  fssA (SMc01119): putative nifU-like iron-sulphur cluster scaffold protein
Operon sufS2-sufB-sufC-sufD-sufS1-PF01883-sufA
  Site: ACTTTAGAACCGTTCAAAACT at -133 (score 6.2)
  sufS2 (SMc00529): Cysteine desulfurase (EC 2.8.1.7)
  sufB (SMc00530): ABC transporter involved in Fe-S cluster assembly, permease protein
  sufC (SMc00531): ABC transporter involved in Fe-S cluster assembly, ATP-binding protein
  sufD (SMc00532): ABC transporter involved in Fe-S cluster assembly, permease protein
  sufS1 (SMc00533): Cysteine desulfurase (EC 2.8.1.7), SufS subfamily
  PF01883 (SMc00302): PaaD-like protein (DUF59) involved in Fe-S cluster assembly
  sufA (SMc00301): Iron binding protein SufA for iron-sulfur cluster assembly
Operon mbfA
  Site: TAATTAGAATTATTCTAAAGA at -31 (score 5.8)
  mbfA (SMc00359): membrane-bound ferritin
Operon rirA
  Site: TTTTTGGAATTGTTCCAAACT at -72 (score 5.9)
  rirA (SMc00785): Iron-responsive transcriptional regulator RirA, Rrf2 family
Operon hemA
  Site: ATTTTGGAATGGTTCAAAACT at -246 (score 6)
  hemA (SMc03104): 5-aminolevulinate synthase (EC 2.3.1.37)
Operon fbpA
  Site: AGTTTGGAACAATTCCAAAAA at -148 (score 5.9)
  fbpA (SMc00784): Ferric iron ABC transporter, periplasmic protein
Operon hemH
  Site: TTTTTAGAAGGATTTGAAACT at -65 (score 5.4)
  hemH (SMc04019): Ferrochelatase, protoheme ferro-lyase (EC 4.99.1.1)
Operon irp6A-irp6A-irp6B-irp6C
  Site: TGTTTGGAAGCGTTCTAAAAG at -86 (score 5.3)
  irp6A (SMb21432): Iron ABC transporter periplasmic protein
  irp6A (SMb21431): Iron ABC transporter periplasmic protein
  irp6B (SMb21430): Iron ABC transporter permease component
  irp6C (SMb21429): Iron ABC transporter, ATP-binding protein
